Decoding the molecular mechanism of parthenocarpy in Musa spp. through protein–protein interaction network
Decoding the molecular mechanism of parthenocarpy in Musa spp. through protein–protein interaction network. Suthanthiram Backiyarani, et al. Sci Rep. 2021;11:14592. PMC8285514, F6

Putative pathway for natural parthenocarpy in Musa spp. (A–C) Increase in auxin, GA and Cytokinin induces parthenocarpic fruit formation by down regulating the expression of MADS box TFs (MaAGL8, MaMADS16, MaMADS29), MaRGA1 (DELLA), MaHK2 and MaBAM1. MADS box TFs, MaRGA1 and BZR1c ould act as a focal point in auxin mediated GA response in parthenocarpy. (D) Genes related to brassinosteroid signaling pathway (BZR1) get interacts with Pnsl5 and GRF2act asa bridge between MaHK2, MaBAM1 and CLV-WUS signaling pathway that induces seedless fruit formation. (E) CLV-WUSHEL signaling pathway where WSIP2 is the wushel interacting protein get interacts with WUS, CLV1, AG and thereby associated with MaBAM1 which issignificantly down regulated in parthenocarpic accession cv. Pisang Lilin. (F) Group of poly comb proteins (CLF, FIE, EMF2, MSI—histone modifying enzymes) which arereported to be involved in epigenetic mechanism of reproductive development. Their association to MaBAM1 (involved in male/female gametophyte development) and CLV speculated their role in seedless fruit formation. KEGG analysis also highlighted that these genes are involved in lysine degradation pathway. Green color box indicates hormonal signaling pathway and epigenetic mechanism that are predicted to mediate seedless fruit formation; Dotted arrow lines represents the putative flow and the association of interaction partners to the validated genes which is derived from the constructed PPI network; Highlighted genes in rounded rectangle boxes along with ↓ symbol indicating down regulated expression pattern in cv. Pisang linin upon pollination (P24) in the current study. Highlighted gene in rounded rectangle boxes along with ↑Symbol indicated increased expression pattern MaGID1C in cv. Pisang Lilin. Genes mentioned in the triangle boxes are literature derived genes where corresponding supporting evidences were given in the discussion section.Genes mentioned in the oval boxes are retrieved based on their interaction with candidate genes in the constructed PPI network; Where expression of these genes MaAGL8, MaMADS16, MaMADS29, MaRGA1 (DELLA), MaHK2, MaBAM1, MaGID1C, MaGH3.8 (mentioned in the pathway) were validated in three cultivars C4, CVR and PL of Musa spp.
